The Omega3 Fatty Acid Desaturase 3/Putative Transporter (FAD3) Family (TC 9.A.76)
============================================================

Transporter Classification Database family. Class 9: Incompletely Characterized Transport Systems; subclass 9.A: Recognized transporters of unknown biochemical mechanism. 12 transport systems.

9.A.76.1.1  Omega3 fatty acid desaturase 3 (FAD3) of 383 aas and 6 probable TMSs. It may function both as a desaturase and a K+ channel (Soltani Gishini et al. 2019).
Example: FAD3 of Brassica napus
Substrates: unsaturated fatty acid
Protein: FAD3 (P48624) - Acyl-lipid omega-3 desaturase (cytochrome b5), endoplasmic reticulum - Brassica napus (Rape) - 5 TMS - Endoplasmic reticulum membrane / Multi-pass membrane protein

9.A.76.1.2  Delta(12) fatty acid desaturase of 435 aas and 6 TMSs in a 3 + 3 TMS arrangement.
Example: Desaturase of Candida viswanathii
Substrates: fatty acid
Protein: RCK63797.1 - Delta(12) fatty acid desaturase - Candida viswanathii - 6 TMS

9.A.76.1.3  Fatty acid desaturase of 405 aas and 6 TMSs in a 3 + 3 TMS arrangement.
Example: Desaturase of Prochlorococcus marinus
Substrates: fatty acid
Protein: WP_110860854 - WP_110860854.1 fatty acid desaturase - Prochlorococcus marinus - 6 TMS

9.A.76.1.4  Oleate desaturase of 419 aas and 6 putative TMSs in a 3 + 3 TMS arrangement.
Example: Oleate deasturase of Trypanosoma rangeli
Substrates: oleic acid
Protein: XP_029234550.1 - oleate desaturase - Trypanosoma rangeli - 7 TMS

9.A.76.1.5  Fatty acid desaturase of 371 aas and 6 TMSs in a 3 + 3 TMS arrangement.
Example: Fatty acid desaturase of Tetrahymena thermophila
Substrates: fatty acid
Protein: XP_001023477.2 - fatty acid desaturase - Tetrahymena thermophila SB210 - 6 TMS

9.A.76.1.6  Fatty acid desaturase of 365 aas and 6 TMSs in a 3 + 3 TMS arrangement.
Example: Fatty acid desaturase of Hyphomonadaceae bacterium BRH_c29
Protein: KJS27940.1 - hypothetical protein VR75_01335 - Hyphomonadaceae bacterium BRH_c29 - 5 TMS

9.A.76.1.7  Omega-3 fatty acid desaturase-like B protein with 388 aas and 6 TMSs in a 3 + 3 TMS arrangement
Example: Desaturase of Platynereis dumerilii
Substrates: fatty acid
Protein: ATV93525.1 - omega-3 desaturase-like B - Platynereis dumerilii - 6 TMS

9.A.76.1.8  Fatty acid desaturase of 339 aas and 6 TMSs in a 2 + 1 + 1 + 2 TMS arrangement.
Example: Fatty acid desaturase of Bacillus salsus
Substrates: fatty acid
Protein: WP_090852276.1 - fatty acid desaturase - Bacillus salsus - 5 TMS

9.A.76.1.9  Fatty acid desaturase of 366 aas and 6 TM
Example: Fatty acid desaturase of Empedobacter haloabium
Substrates: fatty acid
Protein: WP_112939848.1 - fatty acid desaturase [[Empedobacter] haloabium] - [Empedobacter] haloabium - 5 TMS

9.A.76.1.10  Fatty acid desaturase of 344 aas and 6 TMSs in a 3 + 3 TMS arrangement.
Example: Fatty acid desaturase of Candidatus Poseidoniales archaeon
Substrates: fatty acid
Protein: RJU95109.1 - fatty acid desaturase - Candidatus Poseidoniales archaeon - 6 TMS

9.A.76.1.11  Uncharacterized protein of 245 aas and 6 TMSs in a 2 + 1 + 1 + 2 TMS arrangement.
Example: UP of Phytophthora rubi
Protein: KAE8977401.1 - hypothetical protein PR001_g25140 - Phytophthora rubi - 3 TMS

9.A.76.1.12  Acyl-CoA desaturase of 352 aas and 6 TMSs.
Example: Desaturase of Chloroflexi bacterium
Protein: RLT34927.1 - acyl-CoA desaturase - Chloroflexi bacterium - 5 TMS